UDP-N-acetyl-alpha-D-quinovosamine dehydrogenase
Rhea reaction RHEA:68552

Enzyme classification: EC 1.1.1.426, UDP-N-acetyl-alpha-D-quinovosamine dehydrogenase
Equation: UDP-N-acetyl-alpha-D-quinovosamine + NADP(+) = UDP-2-acetamido-2,6-dideoxy-alpha-D-xylo-hex-4-ulose + NADPH + H(+)
Left side:
- UDP-N-acetyl-alpha-D-quinovosamine [UDP-N-acetyl-α-D-quinovosamine(2−)]: CHEBI:176522; formula C17H25N3O16P2, charge -2; SMILES CC(=O)N[C@H]1[C@@H](OP(=O)([O-])OP(=O)([O-])OC[C@H]2O[C@@H](n3ccc(=O)[nH]c3=O)[C@H](O)[C@@H]2O)O[C@H](C)[C@@H](O)[C@@H]1O
- NADP(+) [NADP(3−)]: CHEBI:58349; formula C21H25N7O17P3, charge -3; SMILES NC(=O)c1ccc[n+]([C@@H]2O[C@H](COP(=O)([O-])OP(=O)([O-])OC[C@H]3O[C@@H](n4cnc5c(N)ncnc54)[C@H](OP(=O)([O-])[O-])[C@@H]3O)[C@@H](O)[C@H]2O)c1
Right side:
- UDP-2-acetamido-2,6-dideoxy-alpha-D-xylo-hex-4-ulose [UDP-2-acetamido-2,6-dideoxy-α-D-xylo-hex-4-ulose(2−)]: CHEBI:62375; formula C17H23N3O16P2, charge -2; SMILES CC(=O)N[C@H]1[C@@H](OP(=O)([O-])OP(=O)([O-])OC[C@H]2O[C@@H](n3ccc(=O)[nH]c3=O)[C@H](O)[C@@H]2O)O[C@H](C)C(=O)[C@@H]1O
- NADPH [NADPH(4−)]: CHEBI:57783; formula C21H26N7O17P3, charge -4; SMILES NC(=O)C1=CN([C@@H]2O[C@H](COP(=O)([O-])OP(=O)([O-])OC[C@H]3O[C@@H](n4cnc5c(N)ncnc54)[C@H](OP(=O)([O-])[O-])[C@@H]3O)[C@@H](O)[C@H]2O)C=CC1
- H(+) [hydron]: CHEBI:15378; formula H, charge 1; SMILES [H+]
Reaction SMILES (left to right): CC(=O)N[C@H]1[C@@H](OP(=O)([O-])OP(=O)([O-])OC[C@H]2O[C@@H](N3C=CC(=O)NC3=O)[C@H](O)[C@@H]2O)O[C@H](C)[C@@H](O)[C@@H]1O.NC(=O)C1=CC=C[N+]([C@@H]2O[C@H](COP(=O)([O-])OP(=O)([O-])OC[C@H]3O[C@@H](N4C=NC5=C4N=CN=C5N)[C@H](OP(=O)([O-])[O-])[C@@H]3O)[C@@H](O)[C@H]2O)=C1>>CC(=O)N[C@H]1[C@@H](OP(=O)([O-])OP(=O)([O-])OC[C@H]2O[C@@H](N3C=CC(=O)NC3=O)[C@H](O)[C@@H]2O)O[C@H](C)C(=O)[C@@H]1O.NC(=O)C1=CN([C@@H]2O[C@H](COP(=O)([O-])OP(=O)([O-])OC[C@H]3O[C@@H](N4C=NC5=C4N=CN=C5N)[C@H](OP(=O)([O-])[O-])[C@@H]3O)[C@@H](O)[C@H]2O)C=CC1.[H+]
Status: approved, chemically balanced.
Gene Ontology function: GO:0102538 UDP-N-acetyl-alpha-D-quinovosamine dehydrogenase activity
Cross-references: MetaCyc RXN-14767; KEGG R12556

Enzymes curated in Swiss-Prot (2 proteins, 2 organisms):
- Rhizobium etli: wreQ, UDP-N-acetyl-alpha-D-quinovosamine dehydrogenase (Q6TP29; physiological direction right-to-left; experimental; PMID:24817117)
- Pseudomonas aeruginosa: wbpV, UDP-N-acetyl-alpha-D-quinovosamine dehydrogenase (Q9RHC9; physiological direction right-to-left; curator inference; PMID:24817117)

Literature: PMID:24817117, PMID:14551189
